Relations of Homo sapiens TMEM191C in Comparative Toxicogenomics Database, through Pathway Commons

TMEM191C is affected by Licochalcone B [PMID 33647349]; aristolochic acid A [PMID 33212167].